Could a Lower Toll-like Receptor (TLR) and NFKB Activation Due to a Changed Charge Distribution in the Spike Protein Be the Reason for the Lower Pathogenicity of Omicron?
Could a Lower Toll-like Receptor (TLR) and NF-κB Activation Due to a Changed Charge Distribution in the Spike Protein Be the Reason for the Lower Pathogenicity of Omicron?. Ralf Kircheis, et al. Int J Mol Sci. 2022 Jun;23(11):5966. PMC9180620, F6

The SARS-CoV-2 binds via RBD of the spike protein to ACE2. Binding triggers proteolytic cleavage between S1and S2 by TMPRRS2, resulting in formation of 6HB and fusion with the host cell membrane allowing penetration of viral RNA into the host cell. Viral RNA transcription and translation of viral non-structural and structural proteins occurs in double-membrane vesicles (DMVs) after remodeling of the endoplasmatic reticulum (ER). The newly produced viral components assemble into complete virus particles which leave the cells via the Golgi apparatus where the spike protein undergoes proteolytic cleavage by furin. This process preferably occurs in virus producer cells with high TMPRSS2 expression, e.g., alveolar cells (left side). Alternatively, the virus can be taken up via clathrin-coated pits into endosomes, where proteolytic cleavage is taken over by cathepsin L. The endosomal uptake is predominant in TMPRSS2-negative cells, but not in cathepsin L-rich cells, such as innate immune cells and endothelial cells (right side). Several components of the SARS-CoV-2 virus act as PAMPs activating various Toll-like receptors (TLRs), resulting in massive activation of the NF-kB (p50/p65) pathway. The relative cellular distribution/expression differs greatly for the different TLRs with high levels of TLR4 and TLR2 on macrophages and endothelial cells, whereas only low levels are expressed on alveolar lung cells. The activation of TLRs will trigger activation of NF-κB pathway, which triggers HIF-1α activation and expression of cytokine, including TNFα, IL-1, IL-6, and IL-12. HIF-1α and IL-12 have been shown to increase furin expression. As a hypothesis for TLR activation, interaction of hydrophobic domains (and a distinct charged amino acid pattern) of the SARS-CoV-2 spike protein may be necessary for dimerization and activation of MD2-TLR4 or TLR2-TLR1/6, triggering the TLR-typical downstream signaling pathways, as has been shown so far for the whole spike protein, S1 and S2. As a hypothesis (?), the hydrophobic six-helix bundle fusion core structure (6HB) in the post-fusion state of the SARS-CoV-2 spike protein may fit into the hydrophobic pockets of MD-2-TLR4 or TLR2-TLR1/6 complexes, respectively. The significant change in the charge distribution in the Omicron spike protein, with multiple additional positively charged amino acid substitutions may prevent high affinity binding to the TLR complexes and/or insufficient dimerization of TLR complexes, leading to lower NF-kB signaling with lower expression of cytokines, HIF-1α, resulting in lower furin expression and insufficient S1/S2 cleavage, despite the presence of the polybasic furin cleavage motif.

Candidate Homo sapiens genes, from OCR of the figure and alias matching: FURIN, TMPRSS2, ACE2, TNF, TLR3, TLR7, IRF3, IRF7, TLR4, MYD88, TLR2
Candidate Mus musculus genes, from OCR of the figure and alias matching: Furin, Tmprss2, Ace2, Tnf, Tlr3, Tlr7, Irf3, Irf7, Tlr4, Myd88, Tlr2, Hif1a
